Spinal cord injury
Organism: Bos taurus. WikiPathways WP3186.
This pathway was inferred from Homo sapiens pathway WP2431 with a 97.0% conversion rate.
Classified as: post-traumatic stress disorder; disease pathway; spinal cord disease; astrocyte of the spinal cord

This pathway provides an overview of cell types, therapeutic targets, drugs, new proposed targets and pathways implicated in spinal cord injury. Spinal cord injury is a complex multistep process that involves the regulation of gene expression and signaling in motor neurons, oligodentrocytes, microglia, and astrocytes that trigger immediate immune responses lasting several weeks. Within 24 hours, chemoattractants  and cytokines released from the site of injury activate neutrophils which further recruit B and T cells or recruit monocytes that ultimately result in infiltration and activation by microglia and macrophages. These immune responses result in inflammation, excitotoxicity, cell death, formation of glial scar, and suppression of axonal regeneration. An increase in the expression of cell cycle genes further results in proliferation of astrocytes and microglia that leads to apoptosis and necrosis of oligodentrocytes and neurons. An example therapy is the administration of the immunosuppressant FK506, also used in transplantation to offer neuroprotection.

Steps of the pathway (the order is not curated; it follows the arrows of the diagram):
1. Motor Neuron -- Motor Neuron
2. Neuronal Injury Response leads to Neuronal Injury Response (dashed line)
3. Neuronal Injury Response -- Neuronal Injury Response
4. (MAG, RTN4, OMG) leads to (RTN4R, LILRB3)
5. (RTN4R, LILRB3) leads to (RHOA, RHOC, RHOB, ROCK2)
6. (RHOA, RHOC, RHOB, ROCK2) leads to TP53 (dashed line)
7. (FCGR2C (FCGR2A), IL1B, IL4, TGFB1, TLR4) leads to Activated Microglia/ Macrophages
8. 2-Methoxyestradiol leads to (AQP1, AQP4)
9. TNF leads to Activated Microglia/ Macrophages
10. melittin leads to PLA2G5
11. ANXA1 inhibits PLA2G5
12. (MBP, RTN4) leads to Monocytes (with Monocyte Chemoattractants)
13. PLA2G6 leads to Arachidonic acid
14. Arachidonic acid leads to PGH2
15. PGH2 leads to Demyelination (dashed line)
16. SEMA6A leads to PLXNA2
17. MMP9 leads to TOXIC FERROUS IRON
18. TOXIC FERROUS IRON leads to Axonal Retraction
19. INOS (NOS2) [nucleus] leads to TNF
20. INOS (NOS2) [nucleus] leads to NO
21. CXCL10 leads to T-Cells
22. Cytotoxic leads to Glial Scar
23. Microglia leads to INOS (NOS2) (inhibited by FK506)
24. EFNB2 leads to Focal Adensions
25. FK506 leads to FKBP1A (LOC526524)
26. FKBP1A (LOC526524) leads to GAP43 (dashed line)
27. FK506 inhibits PPP3CA
28. PPP3CA leads to IL2
29. IL2 leads to nucleus
30. PD 168393 inhibits EGFR
31. Recruitment leads to TT
32. SOX9 leads to GFAP
33. SOX9 leads to (CHST11, COL4A1, XYLT1, COL2A1)
34. SOX9 leads to Chondroitin Sulfate Proteoglycans
35. IgG, IgM leads to Antibody Release (dashed line)
36. Antibody Release leads to C1Q and Fc receptive cells (dashed line)
37. C3 Toxin inhibits (RHOA, RHOC, RHOB, ROCK2)
38. B Cell Stimulating leads to nucleus
39. Legend -- TT:Therapeutic Target (increase)
40. bta-mir-23b inhibits NOX4 (PMID 23152062)
41. OB (LEP) inhibits CASP3
42. CASP3 leads to Neuron & Oligodendrocyte Apoptosis/Necrosis
43. APEX1 leads to ROS1
44. ROS1 leads to Neuron & Oligodendrocyte Apoptosis/Necrosis
45. FK506 inhibits Proliferation
46. Microglia leads to Astrocyte Gliosis (inhibited by Olomoucine)
47. Astrocyte Gliosis leads to Glial Scar
48. Olomoucine inhibits CDK1
49. PDYN leads to GRIN1
50. GRIN1 leads to TP53 (dashed line)
51. MAPK1 inhibits NK1R (TACR1)
52. MAPK1 inhibits PRKCA
53. BDNF leads to NGFR
54. NGFR leads to Neuron & Oligodendrocyte Apoptosis/Necrosis
55. Oligodendrocyte -- Oligodendrocyte
56. Myelin Injury Response -- Myelin Injury Response

Also drawn, without a connecting line: TT; TT; TT (LTB4R, MMP9, IL1R1); TT; ECM Breakdown (MMP9); Neutrophil Chemoattractants (LTB4, C5, GRO1, CXCL8, IL1A); TT; TT; TT (PTPRZ1, CSPG4, NCAN, VCAN, ACAN, BCAN); Immediate Response Genes (ZFP36, PTPRA, NR4A1, BTG2, FBR, FOS, EGR1); KLK8; TP53; TLR4; IFNG; GDNF [nucleus]; CCR2 [nucleus]; PGHS-2 (PTGS2); MMP9; CD47; VIM; TNFSF13B; LTB; TNFSF13; RAC1; GJA1; AIF1; E2F5; MYC; MMP12; C1QB; SLIT1; NTN1; GADD45A; RB1; FOS; LGALS3; SLIT2; RGMA; PRB1; E2F1; CCND1; FECHP1; SLIT3; CDK2; MAPK3; CDK4; CCNG1; FOXO3; CDKN1B; ICAM1; SELP

Gene products (114): NGFR, APEX1, MIF, LEP, LGALS3, TNFSF13, LTB4R, AQP1, TNFSF13B, AIF1, PTPRZ1, PDYN, LTB, PLXNA2, CSPG4, CD47, C1QB, CDC42, ZFP36, FCGR2A, PTPRA, IL1B, NOS2, TNF, NR4A1, IL4, BTG2, CDK2, NOS1, IL2, IL6, TLR4, FOS, TGFB1, EGR1, MMP12, IFNG, MBP, RTN4, C5, GRO1, CXCL8, AQP4, ARG1, EPHA4, EFNB2, CXCL10, CCNG1, MMP9, NCAN, SLIT1, SLIT2, SLIT3, NTN1, RGMA, CCR2, IL1R1, IL1A, CCL2, PLA2G6, PLA2G5, LOC507201, ANXA1, ICAM1, SELP, KLK8, GFAP, CDK4, TACR1, E2F5, RB1, PRKCA, E2F1, MAPK1, CCND1, MYC, GADD45A, MAPK3, TP53, CHST11, VCAN, COL4A1, XYLT1, COL2A1, ACAN, BCAN, SOX9, GRIN1, VIM, PPP3CA, GAP43, LOC526524, MAG, RHOA, RHOC, RHOB, ROCK2, OMG, RTN4R, LILRB3, PTGS2, ROS1, NOX4, bta-mir-23b, CDK1, GDNF, SEMA6A, GJA1, BDNF, RAC1, FOXO3, CDKN1B, EGFR, CASP3

Small molecules: LTB4 (PubChem-compound 169), NO (PubChem-compound 145068), melittin (PubChem-compound 16133648), FK506 (CAS 104987-11-3), Arachidonic acid (HMDB0001043), PGH2 (HMDB0001381), Olomoucine (HMDB0035233), 2-Methoxyestradiol (PubChem-compound 66414), PD 168393 (PubChem-compound 4708)

Diagram labels: Time; Swelling/Edema; Plasticity; Antigens Released; Recruitment; Axonal Growth Inhibition; Red Blood Cells; Oligodendrocyte Injury Response; Myelin; (Transient) Repair; Label; Axonal Regeneration; T Cell Stimulating; ECM Breakdown; Neurtrophils; Glial Scar Fromation; B-Cells; Intermediate Fillament; N2 Glial Precursor; TT:Therapeutic Target (decrease); ATP-Release; Astroctye; G1-S Cell Cycle Re-entry (TT); Axon Retraction; Microglia Activation; Endothelial Leukocyte Adehsion Factors
Literature for components:
- NGFR: PMID 17706365
- APEX1: PMID 18637713
- MIF: PMID 16504406
- OB (LEP): PMID 22536415
- LGALS3: PMID 22884909
- LTB4R: PMID 20304963
- AQP1: PMID 21092735
- AIF1: PMID 11585624
- PDYN: PMID 17698296
- PLXNA2: PMID 22564823
- FECHP1: PMID 22884909
- CD47: PMID 21168495
- C1QB: PMID 22884909
- TNF: PMID 17621255
- AQP4: PMID 18267965
- MMP9: PMID 21657851
- IL1R1: PMID 19932745
- ANXA1: PMID 17917587
- KLK8: PMID 17629414
- GFAP: PMID 21657851
- TP53: PMID 23035104
- GRIN1: PMID 16602711
- VIM: PMID 12861073
- FK506: PMID 22771695
- FK506: PMID 19350383
- LILRB3: PMID 21640756
- PGHS-2 (PTGS2): PMID 9872457
- Olomoucine: PMID 17482149
- GDNF: PMID 16295699
- SEMA6A: PMID 22564823
- GJA1: PMID 22399755
- 2-Methoxyestradiol: PMID 21092735
- FOXO3: PMID 22930444
- CDKN1B: PMID 22930444
- PD 168393: PMID 17567803
References:
- David S et al. (2011) Repertoire of microglial and macrophage responses after spinal cord injury. Nat Rev Neurosci. PMID 21673720
- Lأ³pez-Vales R et al. (2011) Phospholipase A2 superfamily members play divergent roles after spinal cord injury. FASEB J. PMID 21868473
- Tonai T et al. (2001) A neutrophil elastase inhibitor (ONO-5046) reduces neurologic damage after spinal cord injury in rats. J Neurochem. PMID 11553680
- Pineau I et al. (2010) Astrocytes initiate inflammation in the injured mouse spinal cord by promoting the entry of neutrophils and inflammatory monocytes in an IL-1 receptor/MyD88-dependent fashion. Brain Behav Immun. PMID 19932745
- Dekaban GA et al. (2009) Pathogenic antibodies are active participants in spinal cord injury. J Clin Invest. PMID 19770517
- Fabes J et al. (2006) Accumulation of the inhibitory receptor EphA4 may prevent regeneration of corticospinal tract axons following lesion. Eur J Neurosci. PMID 16623828
- Puschmann TB et al. (2010) Eph receptor tyrosine kinases regulate astrocyte cytoskeletal rearrangement and focal adhesion formation. J Neurochem. PMID 20202079
- Di Giovanni S et al. (2003) Gene profiling in spinal cord injury shows role of cell cycle in neuronal death. Ann Neurol. PMID 12666113
- Kitayama M et al. (2011) Activated microglia inhibit axonal growth through RGMa. PLoS One. PMID 21957482
- Farooque M et al. (1999) Improved recovery after spinal cord trauma in ICAM-1 and P-selectin knockout mice. Neuroreport. PMID 10094148
- Eng LF et al. (2000) Glial fibrillary acidic protein: GFAP-thirty-one years (1969-2000). Neurochem Res. PMID 11059815
- Ju P et al. (2012) Induction of neuronal phenotypes from NG2+ glial progenitors by inhibiting epidermal growth factor receptor in mouse spinal cord injury. Glia. PMID 22865681
- Chu GK et al. (2007) The p75 neurotrophin receptor is essential for neuronal cell survival and improvement of functional recovery after spinal cord injury. Neuroscience. PMID 17706365
- DAGCI T et al. (2009) Alterations in the expression of the apurinic/apyrimidinic endonuclease-1/redox factor-1 (APE/ref-1) and DNA damage in the caudal region of acute and chronic spinal cord injured rats treated by embryonic neural stem cells. Physiol Res. PMID 18637713
- Chalimoniuk M et al. (2006) Macrophage migration inhibitory factor induces cell death and decreases neuronal nitric oxide expression in spinal cord neurons. Neuroscience. PMID 16504406
- Fernأ،ndez-Martos CM et al. (2012) Acute leptin treatment enhances functional recovery after spinal cord injury. PLoS One. PMID 22536415
- Pajoohesh-Ganji A et al. (2012) Characterization of inflammatory gene expression and galectin-3 function after spinal cord injury in mice. Brain Res. PMID 22884909
- Saiwai H et al. (2010) The LTB4-BLT1 axis mediates neutrophil infiltration and secondary injury in experimental spinal cord injury. Am J Pathol. PMID 20304963
- Wang YF et al. (2011) 2-Methoxyestradiol inhibits the up-regulation of AQP4 and AQP1 expression after spinal cord injury. Brain Res. PMID 21092735
- Schwab JM et al. (2001) AIF-1 expression defines a proliferating and alert microglial/macrophage phenotype following spinal cord injury in rats. J Neuroimmunol. PMID 11585624
- Adjan VV et al. (2007) Caspase-3 activity is reduced after spinal cord injury in mice lacking dynorphin: differential effects on glia and neurons. Neuroscience. PMID 17698296
- Shim SO et al. (2012) PlexinA2 limits recovery from corticospinal axotomy by mediating oligodendrocyte-derived Sema6A growth inhibition. Mol Cell Neurosci. PMID 22564823
- Myers SA et al. (2011) CD47 knockout mice exhibit improved recovery from spinal cord injury. Neurobiol Dis. PMID 21168495
- Genovese T et al. (2008) TNF-alpha blockage in a mouse model of SCI: evidence for improved outcome. Shock. PMID 17621255
- Saadoun S et al. (2008) Greatly improved neurological outcome after spinal cord compression injury in AQP4-deficient mice. Brain. PMID 18267965
- Lee SM et al. (2011) Prevention of both neutrophil and monocyte recruitment promotes recovery after spinal cord injury. J Neurotrauma. PMID 21657851
- Liu NK et al. (2007) Annexin A1 reduces inflammatory reaction and tissue damage through inhibition of phospholipase A2 activation in adult rats following spinal cord injury. J Neuropathol Exp Neurol. PMID 17917587
- Terayama R et al. (2007) Neuropsin promotes oligodendrocyte death, demyelination and axonal degeneration after spinal cord injury. Neuroscience. PMID 17629414
- Floriddia EM et al. (2012) p53 Regulates the neuronal intrinsic and extrinsic responses affecting the recovery of motor function following spinal cord injury. J Neurosci. PMID 23035104
- Woods AS et al. (2006) Decoy peptides that bind dynorphin noncovalently prevent NMDA receptor-mediated neurotoxicity. J Proteome Res. PMID 16602711
- Menet V et al. (2003) Axonal plasticity and functional recovery after spinal cord injury in mice deficient in both glial fibrillary acidic protein and vimentin genes. Proc Natl Acad Sci U S A. PMID 12861073
- Saganovأ، K et al. (2012) Immunosuppressant FK506: focusing on neuroprotective effects following brain and spinal cord injury. Life Sci. PMID 22771695
- Saganovأ، K et al. (2009) Effects of long-term FK506 administration on functional and histopathological outcome after spinal cord injury in adult rat. Cell Mol Neurobiol. PMID 19350383
- Tohda C et al. (2011) Current and future therapeutic strategies for functional repair of spinal cord injury. Pharmacol Ther. PMID 21640756
- Resnick DK et al. (1998) Role of cyclooxygenase 2 in acute spinal cord injury. J Neurotrauma. PMID 9872457
- Tian DS et al. (2007) Attenuation of astrogliosis by suppressing of microglial proliferation with the cell cycle inhibitor olomoucine in rat spinal cord injury model. Brain Res. PMID 17482149
- Hashimoto M et al. (2005) Stimulation of production of glial cell line-derived neurotrophic factor and nitric oxide by lipopolysaccharide with different dose-responsiveness in cultured rat macrophages. Biomed Res. PMID 16295699
- Huang C et al. (2012) Critical role of connexin 43 in secondary expansion of traumatic spinal cord injury. J Neurosci. PMID 22399755
- Zhang S et al. (2013) FOXO3a/p27kip1 expression and essential role after acute spinal cord injury in adult rat. J Cell Biochem. PMID 22930444
- Erschbamer M et al. (2007) Inhibiting epidermal growth factor receptor improves structural, locomotor, sensory, and bladder recovery from experimental spinal cord injury. J Neurosci. PMID 17567803
- Im YB et al. (2012) Molecular targeting of NOX4 for neuropathic pain after traumatic injury of the spinal cord. Cell Death Dis. PMID 23152062
- Jain A et al. (2011) Sustained delivery of activated Rho GTPases and BDNF promotes axon growth in CSPG-rich regions following spinal cord injury. PLoS One. PMID 21283639